AZD7507
Mus musculus, Comparative Toxicogenomics Database, MeSH C585975

Effects on cell and tissue processes:
- AZD7507 inhibits the reaction [Asbestos, Amosite promotes the reaction [[NF2 protein mutant form co-treated with CDKN2A protein mutant form co-treated with TRP53 protein mutant form] results in increased macrophage migration]], in Diaphragm (PMID 37441092)
